DNA Binding;DNA-Binding: sequence-specific;TF Gene;Transactivation;Transcription Regulatory Activity: heterochromatin interaction/binding
Organism: Homo sapiens
Source: Lambert2018, tfcat annot

Members (2):
1. FOXM1, PAX7